# A412997
Type: synthetic organic

Targets:
1. D4 receptor [Drd4] (agonist, selective; pKi 8.1; rat; PMID 16153699)
2. D4 receptor [DRD4] (agonist, full agonist, selective; pKi 8.1; human; PMID 16153699)